C1orf216: innate immunity interactions
Curated in InnateDB. Organism: Homo sapiens.

AES interacts with C1orf216 (physical association). two hybrid, PMID 25416956